Diagram of major TLR pathways
Toll-like receptor pathway evolution in deuterostomes. Michael G. Tassia, et al. Proc Natl Acad Sci U S A. 2017 Jul 3;114(27):7055-7060. PMC5502590, F1

Diagram of major TLR pathways. Upon ligand binding and receptor dimerization, TLRs interact with a TIR domain-containing adaptor protein. (Left) Canonically, TLR signal transduction occurs through the MYD88-dependent pathway. (Right) In some cases, such as with TLR3 and TLR4, TLRs require other TIR domain-containing adaptors to signal successfully for cytokine expression. SARM1, a TIR domain-containing negative regulator for TCAM1-dependent signaling pathways, is not shown. Red ellipses denote conserved TIR domains.

Text mining of the figure suggests these Homo sapiens genes: MYD88, IRAK1, IRAK4, TIRAP, TRAF6, TAB1, TAB2
